MNXR168387: reaction in the MetaNetX namespace

Reaction: diphosphate + dodecanoyl-AMP = H(+) + ATP + dodecanoate
Mass and charge balanced.
Compounds:
- diphosphate (MNXM11; chebi:33019), HO7P2, charge -3, SMILES [H]OP(=O)([O-])OP(=O)([O-])[O-]
- dodecanoyl-AMP (MNXM146148; chebi:83623), C22H35N5O8P, charge -1, SMILES CCCCCCCCCCCC(=O)OP(=O)([O-])OC[C@H]1O[C@@H](N2C=NC3=C2N=CN=C3N)[C@H](O)[C@@H]1O
- H(+) (MNXM1; mnx:PROTON), H, charge 1, SMILES [H+]
- ATP (MNXM3; chebi:30616), C10H12N5O13P3, charge -4, SMILES NC1=NC=NC2=C1N=CN2[C@@H]1O[C@H](COP(=O)([O-])OP(=O)([O-])OP(=O)([O-])[O-])[C@@H](O)[C@H]1O
- dodecanoate (MNXM402; chebi:18262), C12H23O2, charge -1, SMILES CCCCCCCCCCCC(=O)[O-]

The same reaction in each source database:
- Rhea 43712: dodecanoate + ATP + H(+) = dodecanoyl-AMP + diphosphate
